Text mining of the figure suggests these Homo sapiens genes: CASP5, ATM, CASP7, ATR, CASP12, CASP1, CASP4, CASP6, CHEK1, CASP10, CASP3, CASP8, CASP14, CHEK2, CASP9, CASP2

Caption: Schematic diagram of the hypothetical pathways that lead to CARF-suppression induced apoptosis. Our results excluded the crucial involvement of Ras-MAPK and RB–E2F1 pathways and demonstrated that mitotic arrest and cell death induced by CARF inhibition progresses via the ATR–CHK1 pathway
Paper: Molecular characterization of apoptosis induced by CARF silencing in human cancer cells. C T Cheung, et al. Cell Death Differ. 2011 Apr;18(4):589-601. PMC3131902, Figure 6
Pathway figure: Hypothetical pathways that lead to CARF-suppression induced apoptosis
